DLD, dihydrolipoamide dehydrogenase (Homo sapiens)
==================================================

Lipid-related gene in the LIPID MAPS Proteome Database (LMP001594). Gene ID 1738. UniProt P09622.

Synonyms: DLDD; DLDH; E3; GCSL; LAD; PHE3
Map Location: 7q31-q32
EC Number: 1.8.1.4
Summary: This gene encodes a member of the class-I pyridine nucleotide-disulfide oxidoreductase family. The encoded protein has been identified as a moonlighting protein based on its ability to perform mechanistically distinct functions. In homodimeric form, the encoded protein functions as a dehydrogenase and is found in several multi-enzyme complexes that regulate energy metabolism. However, as a monomer, this protein can function as a protease. Mutations in this gene have been identified in patients with E3-deficient maple syrup urine disease and lipoamide dehydrogenase deficiency. Alternative splicing results in multiple transcript variants. [provided by RefSeq, Jan 2014]
Catalytic Activity: Protein N(6)-(dihydrolipoyl)lysine + NAD(+) = protein N(6)-(lipoyl)lysine + NADH.
Cofactor: Name=FAD; Xref=ChEBI
Disease: Dihydrolipoamide dehydrogenase deficiency (DLDD) [MIM
Function: Lipoamide dehydrogenase is a component of the glycine cleavage system as well as of the alpha-ketoacid dehydrogenase complexes. Involved in the hyperactivation of spermatazoa during capacitation and in the spermatazoal acrosome reaction.
Ptm: Tyrosine phosphorylated.
Similarity: Belongs to the class-I pyridine nucleotide-disulfide oxidoreductase family.
Subcellular Location: Mitochondrion matrix.
Subunit: Homodimer. Eukaryotic pyruvate dehydrogenase complexes are organized about a core consisting of the oligomeric dihydrolipoamide acetyl-transferase, around which are arranged multiple copies of pyruvate dehydrogenase, dihydrolipoamide dehydrogenase and protein X bound by non-covalent bonds.
KEGG pathways: Citrate cycle (TCA cycle); Glycine, serine and threonine metabolism; Glycolysis / Gluconeogenesis
GO function: dihydrolipoyl dehydrogenase activity (TAS); flavin adenine dinucleotide binding (IEA)
GO process: branched-chain amino acid catabolic process (TAS); cell redox homeostasis (IEA); cellular metabolic process (TAS); cellular nitrogen compound metabolic process (TAS); gastrulation (IEA); lysine catabolic process (TAS); mitochondrial electron transport, NADH to ubiquinone (IEA); proteolysis (IEA); pyruvate metabolic process (TAS); regulation of acetyl-CoA biosynthetic process from pyruvate (TAS); regulation of membrane potential (IEA); small molecule metabolic process (TAS); sperm capacitation (IEA); tricarboxylic acid cycle (TAS)
GO component: acrosomal matrix (IEA); cilium (IEA); mitochondrial matrix (TAS); mitochondrion (IDA); nucleus (IDA)
Domains: Dihydrolipoamide dehydrogenase; FAD-dependent pyridine nucleotide-disulphide oxidoreductase; FAD/NAD-linked reductase, dimerisation domain; Pyridine nucleotide-disulphide oxidoreductase, FAD/NAD(P)-binding domain; Pyridine nucleotide-disulphide oxidoreductase, NAD-binding domain; Pyridine nucleotide-disulphide oxidoreductase, class I, active site; Pyridine nucleotide-disulphide oxidoreductase, dimerisation domain